(2E,5Z)-hexadecadienoyl-CoA + H2O = (3S)-hydroxy-(5Z)-hexadecenoyl-CoA
Rhea reaction RHEA:83391

Participants:
- (2E,5Z)-hexadecadienoyl-CoA [(2E,5Z)-hexadecadi-2,5-enoyl-CoA(4−)]: CHEBI:232910; formula C37H58N7O17P3S, charge -4; SMILES CCCCCCCCCC/C=C\C/C=C/C(=O)SCCNC(=O)CCNC(=O)[C@H](O)C(C)(C)COP(=O)([O-])OP(=O)([O-])OC[C@H]1O[C@@H](n2cnc3c(N)ncnc32)[C@H](O)[C@@H]1OP(=O)([O-])[O-]
- H2O [water]: CHEBI:15377; formula H2O, charge 0; SMILES O
- (3S)-hydroxy-(5Z)-hexadecenoyl-CoA [(3S)-hydroxy-(5Z)-hexadec-5-enoyl-CoA(4−)]: CHEBI:232911; formula C37H60N7O18P3S, charge -4; SMILES CCCCCCCCCC/C=C\C[C@H](O)CC(=O)SCCNC(=O)CCNC(=O)[C@H](O)C(C)(C)COP(=O)([O-])OP(=O)([O-])OC[C@H]1O[C@@H](n2cnc3c(N)ncnc32)[C@H](O)[C@@H]1OP(=O)([O-])[O-]
Reaction SMILES (left to right): CCCCCCCCCC/C=C\C/C=C/C(=O)SCCNC(=O)CCNC(=O)[C@H](O)C(C)(C)COP(=O)([O-])OP(=O)([O-])OC[C@H]1O[C@@H](N2C=NC3=C2N=CN=C3N)[C@H](O)[C@@H]1OP(=O)([O-])[O-].[H]O[H]>>CCCCCCCCCC/C=C\C[C@H](O)CC(=O)SCCNC(=O)CCNC(=O)[C@H](O)C(C)(C)COP(=O)([O-])OP(=O)([O-])OC[C@H]1O[C@@H](N2C=NC3=C2N=CN=C3N)[C@H](O)[C@@H]1OP(=O)([O-])[O-]
Status: preliminary, chemically balanced.
Gene Ontology function: GO:0018812 3-hydroxyacyl-CoA dehydratase activity
Comment: Inferred from experimental evidence in parent RHEA:78915.
Specific form of: a long-chain (3S)-3-hydroxy fatty acyl-CoA = a long-chain (2E)-enoyl-CoA + H2O (RHEA:78915)

Enzymes curated in Swiss-Prot (4 proteins, 4 organisms):
- Homo sapiens (Human): HADHA, Trifunctional enzyme subunit alpha, mitochondrial (P40939; physiological direction left-to-right; curator inference; PMID:1550553, PMID:38372965, PMID:8135828, PMID:8163672)
- Mus musculus (Mouse): Hadha, Trifunctional enzyme subunit alpha, mitochondrial (Q8BMS1; physiological direction left-to-right; by similarity)
- Rattus norvegicus (Rat): Hadha, Trifunctional enzyme subunit alpha, mitochondrial (Q64428; physiological direction left-to-right; by similarity)
- Sus scrofa (Pig): HADHA, Trifunctional enzyme subunit alpha, mitochondrial (Q29554; physiological direction left-to-right; by similarity)

Literature: PMID:26474213
